NUP160 (nucleoporin 160kDa)
Signalling relations curated in SPIKE. Organism: Homo sapiens.

Member of: Nup107 complex  (complex)
Interacts with: EXOSC1 (Y2H) [PMID 17145710]; MAGED1 (Y2H) [PMID 17145710, 17353931]; NUP107 (Y2H) [PMID 17145710]; DISC1 (Y2H) [PMID 17145710]; AHCTF1 (IP) [PMID 17235358]; NUP133 (Y2H) [PMID 17145710]